LBP: pathway-derived functional interactions
Reactome functional interaction network. Organism: Homo sapiens.

LBP is acted on by [expression control] JUN, RAD21, SMAD1, STAT3.
LBP is functionally linked, without direction, to [shared input] CD14.
LBP is inhibited by (-) [inhibition] BPI.